2 reactions in ModelSEED biochemistry, ordered through shared intermediates.

1. rxn47430 | unnamed reaction | GDP + H+ => GDP-mannose + Glycerate | EC 2.4.1.269; dG'0 -167.6 +/- 1.8 kcal/mol (dGPredictor)
2. rxn16509 | GDP-mannose:D-glycerate 2-alpha-D-mannosyltransferase | GDP-mannose + Glycerate <=> GDP + H+ + alpha-Mannosylglycerate | EC 2.4.1.269

The MetaCyc pathway above is mannosylglycerate biosynthesis II.
Classes: Mannosylglycerate Biosynthesis; Organic Solute Biosynthesis; Metabolic Regulator Biosynthesis